IREB2 (Homo sapiens): relations recorded in PhosphoSitePlus

IREB2 has its phosphorylation controlled by CDK1 [PMID 18574241, 20068231, 20815410, 23186163, 23312004, 32645325]; CDK2 [PMID 18574241, 20068231, 20815410, 23186163, 23312004, 32645325].